TSPOAP1
Organism: Homo sapiens
Identifier: O95153
Protein name: Peripheral-type benzodiazepine receptor-associated protein 1

Regulation collected from pathway and interaction resources:
1. FOXP3 (Forkhead box protein P3) regulates transcription of TSPOAP1 [HTRIdb; PMID 20554955]
2. Binding partners, no direction known: CACNA1A [InnateDB, Lit-BM-17; PMID 21078624]; TSPO [HPRD, Lit-BM-17; PMID 9915832]; TSPO [HPRD, Lit-BM-17; PMID 9915832]

Intercellular roles and location: intracellular